microRNA: hsa-miR-4765
Species: Homo sapiens
Database: miRTarBase
Content: experimentally tested microRNA to target interactions; genes are those of the organism named

Weak evidence from HITS-CLIP, PMID 19536157 (2):
- SACK1F (scaffolding CK1 anchoring protein F)
- MED28 (mediator complex subunit 28)

Weak evidence from HITS-CLIP, PMID 23313552 (1):
- FLOT2 (flotillin 2)

Weak evidence from HITS-CLIP, PMID 23824327 (3):
LPP, DIS3, GARIN1A

Weak evidence from PAR-CLIP, PMID 20371350 (6):
- OR9Q1 (olfactory receptor family 9 subfamily Q member 1)
- OTUD7B (OTU deubiquitinase 7B)
- PEDS1 (plasmanylethanolamine desaturase 1)
- PEDS1-UBE2V1 (PEDS1-UBE2V1 readthrough)
- PIGP (phosphatidylinositol glycan anchor biosynthesis class P)
- UBE2V1 (ubiquitin conjugating enzyme E2 V1)

Weak evidence from PAR-CLIP, PMID 21572407 (4):
CAMSAP2, GTPBP2, ZNF75A, KLHL27

Weak evidence from PAR-CLIP, PMID 22012620 (6):
- DCP2 (decapping mRNA 2)
- FAM241A (family with sequence similarity 241 member A)
- POLR1F (RNA polymerase I subunit F)
- RAB32 (RAB32, member RAS oncogene family)
- RABGAP1 (RAB GTPase activating protein 1)
- SOD2 (superoxide dismutase 2)

Weak evidence from PAR-CLIP, PMID 23446348 (5):
- CLIC4 (CLIC family member 4)
- SRM (spermidine synthase)
- CTNNB1 (catenin beta 1)
- ZNF12 (zinc finger protein 12)
- ALDH2 (aldehyde dehydrogenase 2 family member)

Weak evidence from PAR-CLIP, PMID 23592263 (15):
- ADPRHL1 (ADP-ribosylhydrolase like 1)
- C8orf58 (chromosome 8 open reading frame 58)
- FOXK2 (forkhead box K2)
- H3-3B (H3.3 histone B)
- H3-5 (H3.5 histone)
- LYPLA2 (lysophospholipase 2)
- NPAT (nuclear protein, coactivator of histone transcription)
- PEBP1 (phosphatidylethanolamine binding protein 1)
- PMP22 (peripheral myelin protein 22)
- RBBP8 (RB binding protein 8, endonuclease)
- SEMA4G (semaphorin 4G)
- SOCS3 (suppressor of cytokine signaling 3)
- TUBB2A (tubulin beta 2A class IIa)
- ZFYVE21 (zinc finger FYVE-type containing 21)
- ZNF148 (zinc finger protein 148)

Weak evidence from PAR-CLIP, PMID 24398324 (1):
- CREBBP (CREB binding lysine acetyltransferase)

Weak evidence from PAR-CLIP, PMID 26701625 (6):
ADGRG1, ARHGDIA, DCBLD2, IST1, LARP1, SLC6A17

Weak evidence from PAR-CLIP, PMID 27292025 (4):
ATP6V1E1, RETSAT, RPS6KL1, TMEM63C
